PPN2 (SGD:S000005161)
GO-CAM causal activity model. Organism: Saccharomyces cerevisiae S288C.

Annotated activities:
- PPN2 has endopolyphosphatase activity [PMID 31175919]
- PPN2 acts in polyphosphate catabolic process [PMID 28302909]
- PPN2 acts causally upstream of or within polyphosphate catabolic process (part of cellular response to alkaline pH) [PMID 39590716]
- PPN2 acts in polyphosphate catabolic process (part of cellular response to phosphate starvation) [PMID 28302909]
Other statements:
- PPN2 (located in fungal-type vacuole membrane) [PMID 26928762]
- PPN2 (located in fungal-type vacuole) [PMID 14562095]
- PPN2 (located in vacuolar lumen) [PMID 28302909]